Reaction: 1,2-Diacyl-sn-glycerol(20:5(5Z,8Z,11Z,14Z,17Z)/16:1(9Z)) + D-Galactose = 1,2-Diacyl-3-O-galactosyl-sn-glycerol(20:5(5Z,8Z,11Z,14Z,17Z)/16:1(9Z)) + H2O
Not balanced or not checked.

The same reaction in each source database:
- BiGG: D-Galactose + 1,2-Diacyl-sn-glycerol(20:5(5Z,8Z,11Z,14Z,17Z)/16:1(9Z)) = H2O H2O + 1,2-Diacyl-3-O-galactosyl-sn-glycerol(20:5(5Z,8Z,11Z,14Z,17Z)/16:1(9Z))

Names: Monogalactosyl-diacylglycerol galactohydrolase (20:5(5Z,8Z,11Z,14Z,17Z)/16:1(9Z))

Source identifiers: BiGG MGDGGH_EPA_HDE_c
MetaNetX MNXR159631
